Organism: Homo sapiens
Modification: cleavage

Substrates and sites (the sources may list a subunit or partner of the modifying enzyme):
- EDN3: Trp117 [SIGNOR; PMID 10438732]

Enzyme: KEL
Protein name: Kell blood group glycoprotein